CUX1 (cut-like homeobox 1)
Signalling relations curated in SPIKE. Organism: Homo sapiens.

- Upstream: ATM regulates (effect not stated) CUX1 by phosphorylation
- Upstream: ATR regulates (effect not stated) CUX1 by phosphorylation. Stokes et al (Comb Lab) [Stokes 2007, PMID 18077418]
- Interacts with: OGG1 (Y2H) [PMID 17145710]; CA12 (IP) [PMID 16169070]; INTS12 (Y2H) [PMID 17145710]; RB1 [PMID 12891711]; ELAC2 (IP) [PMID 16169070]; BIN1 (IP) [PMID 16169070]; CNBP (Y2H) [PMID 17145710, 17353931]; RECQL5 (IP) [PMID 16169070]; MAX (Y2H) [PMID 20936779]